Caption: Proposed mechanisms for protective effects of NAR on HFD-fed mice. NAR reduces lipid synthesis and attenuates NAFLD parameters, possibly by modulating the gut bacteria composition via an unknown pathway.
Paper: Naringin Attenuates High Fat Diet Induced Non-alcoholic Fatty Liver Disease and Gut Bacterial Dysbiosis in Mice. Hongna Mu, et al. Front Microbiol. 2020;11:585066. PMC7691324, F9
Pathway figure: Proposed mechanisms for protective effects of NAR on HFD-fed mice
